Ortholog: S-ribosylhomocysteine lyase
KEGG ortholog K07173
Symbol: luxS
EC: 4.4.1.21

Reactions catalysed:
  S-Ribosyl-L-homocysteine <=> (S)-4,5-Dihydroxypentane-2,3-dione + L-Homocysteine (R01291)

Pathways:
  Cysteine and methionine metabolism (map00270)
  Metabolic pathways (map01100)
  Biosynthesis of amino acids (map01230)
  Quorum sensing (map02024)
  Biofilm formation - Escherichia coli (map02026)
  Biofilm formation - Vibrio cholerae (map05111)

Modules:
  Cysteine biosynthesis, methionine => cysteine (M00609)

Functional classification:
  Enzymes > 4. Lyases > 4.4  Carbon-sulfur lyases > 4.4.1  Carbon-sulfur lyases (only sub-subclass identified to date) > 4.4.1.21  S-ribosylhomocysteine lyase

Genes in model organisms:
  Escherichia coli K-12 MG1655: luxS
  Bacillus subtilis subsp. subtilis 168: luxS

Cross-references:
  COG: COG1854
  GO: 0043768

References:
  Ko KS et al. Multidrug-resistant Streptococcus pneumoniae serotype 6D clones in South Korea. J Clin Microbiol 50:818-22 (2012) doi:10.1128/JCM.05895-11
